MNXR181010: phenylacetyl-CoA dehydrogenase

Reaction: phenylacetyl-CoA (MNXM1104563) + 2 ubiquinone-10 (MNXM1364539) + H2O (WATER) = 2 ubiquinol-10 (MNXM1108515) + phenylglyoxylyl-CoA (MNXM2272)
Mass and charge balanced.
Compounds:
- phenylacetyl-CoA (MNXM1104563; chebi:57390), C29H38N7O17P3S, charge -4, SMILES CC(C)(COP(=O)([O-])OP(=O)([O-])OC[C@H]1O[C@@H](N2C=NC3=C2N=CN=C3N)[C@H](O)[C@@H]1OP(=O)([O-])[O-])[C@@H](O)C(=O)NCCC(=O)NCCSC(=O)CC1=CC=CC=C1
- ubiquinone-10 (MNXM1364539; chebi:46245), C59H90O4, charge 0, SMILES COC1=C(OC)C(=O)C(C/C=C(\C)CC/C=C(\C)CC/C=C(\C)CC/C=C(\C)CC/C=C(\C)CC/C=C(\C)CC/C=C(\C)CC/C=C(\C)CC/C=C(\C)CCC=C(C)C)=C(C)C1=O
- H2O (WATER; mnx:WATER), H2O, charge 0, SMILES [H]O[H]
- ubiquinol-10 (MNXM1108515; chebi:64183), C59H92O4, charge 0, SMILES COC1=C(O)C(C)=C(C/C=C(\C)CC/C=C(\C)CC/C=C(\C)CC/C=C(\C)CC/C=C(\C)CC/C=C(\C)CC/C=C(\C)CC/C=C(\C)CC/C=C(\C)CCC=C(C)C)C(O)=C1OC
- phenylglyoxylyl-CoA (MNXM2272; chebi:58811), C29H36N7O18P3S, charge -4, SMILES CC(C)(COP(=O)([O-])OP(=O)([O-])OC[C@H]1O[C@@H](N2C=NC3=C2N=CN=C3N)[C@H](O)[C@@H]1OP(=O)([O-])[O-])[C@@H](O)C(=O)NCCC(=O)NCCSC(=O)C(=O)C1=CC=CC=C1
EC numbers: 1.17.5.1 (phenylacetyl-CoA dehydrogenase)

The same reaction in each source database:
- ModelSEED rxn35641 (phenylacetyl-CoA dehydrogenase; 1.17.5.1-RXN.c.metaexp.CPD-9958_UBIQUINONE-10; phenylacetyl-CoA:acceptor oxidoreductase; phenylacetyl-CoA:quinone oxidoreductase): H2O + Phenylacetyl-CoA + 2 Ubidecarenone = Phenylglyoxylyl-CoA + 2 ubiquinol(10)
